Reaction: leukotriene B4 = epi-leukotriene A4 + H2O
Mass and charge balanced.
Compounds:
- leukotriene B4 (MNXM1368516; chebi:57461), C20H31O4, charge -1, SMILES CCCCC/C=C\C[C@@H](O)/C=C/C=C/C=C\[C@@H](O)CCCC(=O)[O-]
- epi-leukotriene A4 (MNXM1371765; chebi:193571), C20H29O3, charge -1, SMILES CCCCC/C=C\C/C=C\C=C\C=C\[C@@H]1O[C@@H]1CCCC(=O)[O-]
- H2O (WATER; mnx:WATER), H2O, charge 0, SMILES [H]O[H]

The same reaction in each source database:
- MetaCyc: leukotriene A4 + H2O => leukotriene B4

Names: leukotriene-A4 hydrolase
EC numbers: 3.3.2.6 (leukotriene-A4 hydrolase)
Source identifiers: MetaCyc LEUKOTRIENE-A4-HYDROLASE-RXN
MetaNetX MNXR195494
